IMP biosynthesis via de novo pathway in Nitratidesulfovibrio vulgaris (strain ATCC 29579 / DSM 644 / CCUG 34227 / NCIMB 8303 / VKM B-1760 / Hildenborough) (Desulfovibrio vulgaris)

Class: Purine metabolism

Sub-pathway: N(2)-formyl-N(1)-(5-phospho-D-ribosyl)glycinamide from N(1)-(5-phospho-D-ribosyl)glycinamide (formate route)
Step 1 of 1: Formate-dependent phosphoribosylglycinamide formyltransferase, gene purT (DVU_0723), UniProt Q72E56, EC 6.3.1.21
  N(1)-(5-phospho-beta-D-ribosyl)glycinamide + formate + ATP => N(2)-formyl-N(1)-(5-phospho-beta-D-ribosyl)glycinamide + ADP + phosphate + H(+) [RHEA:24829]
  Evidence for the pathway: by sequence model
